Heme O biosynthesis in Bacillus pumilus (strain SAFR-032)

Class: Porphyrin-containing compound metabolism

Sub-pathway: heme O from protoheme
Step 1 of 1: Protoheme IX farnesyltransferase, gene ctaB (BPUM_1380), UniProt A8FCU6, EC 2.5.1.141
  heme b + (2E,6E)-farnesyl diphosphate + H2O = Fe(II)-heme o + diphosphate [RHEA:28070]
  Location: Cell membrane; Multi-pass membrane protein
  Function: Converts heme B (protoheme IX) to heme O by substitution of the vinyl group on carbon 2 of heme B porphyrin ring with a hydroxyethyl farnesyl side group.
  Evidence for the pathway: by sequence model
